Organism: Ralstonia
Source: RegPrecise 3
Regulator type: Transcription factor
Genomes: Cupriavidus taiwanensis (7 genes); Ralstonia eutropha JMP134 (10 genes); Ralstonia eutropha H16 (7 genes)
Most common sites: ATTGTCAACAAT, ATTGTTGACAAT, ATTGTCAACAGT, ACTGTTGACAAT

Regulated gene orthologs, most conserved first:
- phnS (2-aminoethylphosphonate ABC transporter, periplasmic binding component (TC 3.A.1.9.1)): 3 of 3 genomes (RALTA_B1651, Reut_B5874, H16_B1950)
- phnT (2-aminoethylphosphonate ABC transporter, ATP-binding protein (TC 3.A.1.9.1)): 3 of 3 genomes (RALTA_B1652, Reut_B5873, H16_B1951)
- phnUV (A2-aminoethylphosphonate ABC transporter, permease protein (TC 3.A.1.9.1)): 3 of 3 genomes (RALTA_B1653, Reut_B5872, H16_B1952)
- phnW (2-aminoethylphosphonate:pyruvate aminotransferase (EC 2.6.1.37)): 3 of 3 genomes (RALTA_B1654, Reut_B3718, H16_B1953)
- phnR2 (2-aminoethylphosphonate uptake and metabolism regulator, GntR family): 3 of 3 genomes (RALTA_B1650, Reut_B3719, H16_B1949)
- h16_B1948 (Phosphonoacetate hydrolase (EC 3.11.1.2)): 3 of 3 genomes (RALTA_B1649, Reut_B3720, H16_B1948)
- h16_B1947 (Aldehyde dehydrogenase): 3 of 3 genomes (RALTA_B1648, Reut_B3721, H16_B1947)

Regulog: PhnR2 - Ralstonia
Biological process: 2-aminoethylphosphonate utilization
Effector: 2-aminoethylphosphonate
Regulator family: GntR/Others
